(-)-medicarpin biosynthesis (MetaCyc pathway; reactions matched in BKMS-react)

1. vestitone + NADP+ = 2'-hydroxyformononetin + NADPH + H+
   enzyme: 2'-hydroxyisoflavone reductase (EC 1.3.1.45); 2'-hydroxydaidzein reductase (EC 1.3.1.51)
   note: isoflavone reductase; natural substrates
   ids: KEGG R06562; MetaCyc RXN-3562; BRENDA BR36827
2. (3R)-vestitone + NADPH + H+ = (3R,4R)-4'-methoxyisoflavan-2',4,7-triol + NADP+
   enzyme: (3R)-2'-hydroxyisoflavanone reductase (EC 1.1.1.348)
   note: vestitione reductase; natural substrates
   ids: KEGG R07737; MetaCyc RXN-3601; BRENDA BS421737
3. 7,2-dihydroxy-4-methoxyisoflavanol = (-)-medicarpin + H2O
   enzyme: pterocarpan synthase (EC 4.2.1.139)
   note: natural substrates
   ids: KEGG R07738; MetaCyc RXN-3602; BRENDA BS422705,BS444182
4. formononetin + reduced [NADPH-hemoprotein reductase] + dioxygen = 2-hydroxyformononetin + oxidized [NADPH-hemoprotein reductase] + H2O
   enzyme: 4'-methoxyisoflavone 2'-hydroxylase (EC 1.14.14.89)
   note: natural substrates, generic, protein
   ids: MetaCyc ISOFLAVONE-2-HYDROXYLASE-RXN
Gene names in square brackets are Swiss-Prot proteins with that EC number.